Not Increased, Circulating Ketone Bodies leads to Increased, Catabolism of Muscle Protein
Key event relationship 884, AOP-Wiki
Upstream event: Not Increased, Circulating Ketone Bodies
Downstream event: Increased, Catabolism of Muscle Protein

Taxa (evidence): human (moderate)
Life stages: Adults (moderate)
Sex: Male (moderate), Female (moderate)

Part of:
- Antagonist binding to PPARα leading to body-weight loss (AOP 6)

Description:
A fundamental process in all biological systems is the production of metabolic fuel for use in meeting the energy demands of cells and the systemic energy needs of multi-cellular organisms. Physiological studies of the progression of human starvation have identified that the preferred metabolic fuel is glucose in the fed state and progressing through two days of fasting, afterward ketone bodies become increasingly important for meeting energy demands (Cahill 2006, Owen et al 2005). Substrates derived from carbohydrates, fats and protein can contribute to gluconeogenesis (Cahill 2006, Gerich et al 2001) whereas substrates derived from fatty acids are the primary contributors to ketogenesis (KE5, Desvergne and Wahli 1999). Mobilization of fatty acids as a metabolic fuel source increase dramatically during fasting to support both gluconeogenesis and ketogenesis (Evans et al 2004). Cahill (2006) and colleagues have demonstrated the importance of ketone body production, especially β-hydroxybutyrate, for maintaining energy homeostasis during starvation. β-hydroxybutyrate serves as an alternative substrate to glucose for providing energy to the brain in the starvation state, providing ATP at higher efficiency relative to the glucose substrate (Cahill 2006). Interference with ketogenesis, for example by PPARα inhibition, has been demonstrated to inhibit β-hydroxybutyrate production (measured in serum) during fasting events in mice (Badman et al 2007, Potthoff 2009, Sengupta et al 2010). The Badman et al (2007) study indicated that metabolism of fatty acid substrates (measured as liver triglycerides) that would otherwise contribute to β-hydroxybutyrate production was inhibited under PPARα knockout. Increased concentrations of circulating ketone bodies is indicative of potential metabolic fuel deficits in fasting animals (Cahill 2006), and a lack of increase in circulating ketone bodies during fasting, especially in conjunction with elevated blood triglycerides, indicates impaired ketogenesis and potentially impaired bioenergetic potential.
After two to three days of fasting in humans, dietary glucose has been long-since expended and contribution to blood glucose from glycogen metabolism is reduced to zero (Cahill 2006). At this point, about two fifths of fatty acid metabolism in the whole body is dedicated to hepatic ketogenesis, largely in support of the energy demands of the brain, however the brain is still significantly supported by glucose derived from gluconeogenesis (Cahill 2006). PPARα knockout mice that were either fasted or exercised to exhaustion had diminished capacity for maintaining energetic substrates in serum (glucose and lactate) while showing diminished capacity for fatty acid oxidation (serum nonesterified fatty acids) and decreased ketogenesis resulting in hypoketonemia (decreased serum β-hydroxybutyrate) relative to wild types (Muoio et al 2002). As fatty acid stores are depleted or become unusable (as in the PPARα knockout condition described above), gluconeogenesis from other substrates becomes increasingly important including muscle protein catabolism in situ for supporting muscle function as well as releasing glutamine (Marliss et al 1971) and alanine (Felig et al 1970A) which can be recycled to glucose by gluconeogenesis in the kidney (Goodman et al 1966, Kashiwaya et al 1994, Cahill 2006). Renal gluconeogenesis from glutamine and alanine supports two fifths of new glucose production while the remaining three fifths is produced in liver from, (a) alanine derived from muscle and nonhepatic splanchnic bed, (b) recycled lactate and pyruvate from red blood cells and renal medulla, (c) glycerol from adipose lipolysis and (d) small amounts of β-hydroxybutyrate are recycled to glucose (Cahill 2006). Blood concentrations of alanine exert control over hepatic glucose production and thus also represent a diagnostic of alanine contribution from muscle to support gluconeogenesis (Cahill 2006, Felig et al 1970B). In prolonged starvation events, the catabolism of muscle protein (KE6) for gluconeogenesis in order to support systemic energy needs results in loss of muscle mass which contributes to loss of overall body weight. Although it has not yet been investigated experimentally, it is plausible based on the results described above for Muoio et al (2002) that diminished PPARα signaling capacity could exacerbate muscle wasting in long-term fasting and/or malnutrition events.

Weight of evidence:
The scoring for the KER, where the KE, “no increase in circulating ketone bodies” -> the KE, increased, catabolism of muscle protein” reflected the observation that amino acid recycling to glucose via renal gluconeogenesis (Goodman et al. 1966, Kashiwaya et al. 1994) is a broadly separate process and under separate regulatory control from ketogenesis (Felig et al. 1970B, Sengupta et al. 2010). However, under starvation conditions in conjunction with diminished circulating ketone bodies to serve as fuel for systemic metabolism, an increase in catabolism of muscle protein would be required to support renal gluconeogensis to sustain the systemic energy budget. Therefore, although the KER, for the KE, “no increase in circulating ketone bodies” -> the KE, increased, catabolism of muscle protein” lacks a mechanistic connection, a strong correlative relationship exists between the KEs regarding energy homeostasis, hence the weight of evidence for the KER was scored as “moderate” however the quantitative understanding was scored as “weak”.

Biological plausibility:
Biological plausibility of this KER is strong given the supporting relationships cited in the literature described in the previous bullets above.

Empirical evidence:
Include consideration of temporal concordance here
As described in the bullets above, there is fairly robust empirical support for this KER, although dedicated assays providing mechanistic / quantitative relationships between amino acid recycling for energy production relative to ketogenesis-based energy production are still needed.

Uncertainties and inconsistencies:
See previous section.

Known modulating factors:
Availability of alternative energy substrates may chance the dynamics of this KER.

Quantitative understanding:
Is it known how much change in the first event is needed to impact the second? Are there known modulators of the response-response relationships? Are there models or extrapolation approaches that help describe those relationships?
Although the KER, for the KE, “no increase in circulating ketone bodies” -> the KE, “increased, catabolism of muscle protein” lacks a mechanistic connection, a strong correlative relationship exists between the KEs regarding energy homeostasis. Discovering response-response relationships regarding this complex signaling network represents a key basic research question related to systemic energy metabolism. We are not currently aware of any models available to extrapolate results among KEs.

Response-response relationship:
Unknown.

Time scale:
The timescale is dependent on availability of alternative energy reserves including glycogen and fatty acids.

Feedback loops:
Ketogenesis diminishes after transition from a fasted state to a fed state

Taxonomic applicability:
The relationships described herein have been primarily established in human and rodent models.

References:
Badman MK, Pissios P, Kennedy AR, Koukos G, Flier JS, Maratos-Flier E: Hepatic fibroblast growth factor 21 is regulated by PPARalpha and is a key mediator of hepatic lipid metabolism in ketotic states. Cell metabolism 2007, 5(6):426-437.
Cahill GF, Jr. Fuel metabolism in starvation. Annu Rev Nutr 2006, 26:1-22.
Desvergne B, Wahli W (1999) Peroxisome proliferator-activated receptors: nuclear control of metabolism. Endocrine Reviews 20(5): 649-688.
Evans RM, Barish GD, Wang YX: PPARs and the complex journey to obesity. Nat Med 2004, 10(4):355-361.
Felig P, Pozefsky T, Marliss E, Cahill GF, Jr.: Alanine: key role in gluconeogenesis. Science 1970A, 167(3920):1003-1004.
Felig P, Marliss E, Pozefsky T, Cahill GF, Jr.: Amino acid metabolism in the regulation of gluconeogenesis in man. Am J Clin Nutr 1970B, 23(7):986-992.
Gerich JE, Meyer C, Woerle HJ, Stumvoll M: Renal gluconeogenesis: its importance in human glucose homeostasis. Diabetes Care 2001, 24(2):382-391.
Goodman AD, Fuisz RE, Cahill GF: Renal gluconeogenesis in acidosis, alkalosis, and potassium deficiency: its possible role in regulation of renal ammonia production. J Clin Invest 1966, 45(4):612-619.
Kashiwaya Y, Sato K, Tsuchiya N, Thomas S, Fell DA, Veech RL, Passonneau JV: Control of glucose utilization in working perfused rat heart. J Biol Chem 1994, 269(41):25502-25514.
Marliss EB, Aoki TT, Pozefsky T, Most AS, Cahill GF: Muscle and splanchnic glutamine and glutamate metabolism in postabsorptive and starved man. J Clin Invest 1971, 50(4):814-817.
Muoio, D.M., MacLean, P.S., Lang, D.B., Li, S., Houmard, J.A., Way, J.M., Winegar, D.A., Corton, J.C., Dohm, G.L., Kraus, W.E., 2002. Fatty acid homeostasis and induction of lipid regulatory genes in skeletal muscles of peroxisome proliferator-activated receptor (PPAR) alpha knock-out mice. Evidence for compensatory regulation by PPAR delta. J. Biol. Chem. 277, 26089-26097.
Owen OE: Ketone bodies as a fuel for the brain during starvation. Biochem Mol Biol Educ 2005, 33(4):246-251.
Potthoff MJ, Inagaki T, Satapati S, Ding X, He T, Goetz R, Mohammadi M, Finck BN, Mangelsdorf DJ, Kliewer SA et al: FGF21 induces PGC-1α and regulates carbohydrate and fatty acid metabolism during the adaptive starvation response. Proceedings of the National Academy of Sciences 2009, 106(26):10853-10858.
Sengupta S, Peterson TR, Laplante M, Oh S, Sabatini DM: mTORC1 controls fasting-induced ketogenesis and its modulation by ageing. Nature 2010, 468(7327):1100-1104.
Veech RL: The therapeutic implications of ketone bodies: the effects of ketone bodies in pathological conditions: ketosis, ketogenic diet, redox states, insulin resistance, and mitochondrial metabolism. Prostaglandins Leukot Essent Fatty Acids 2004, 70(3):309-319.
Williamson DH, Mellanby J, Krebs HA: Enzymic determination of d(−)-β-hydroxybutyric acid and acetoacetic acid in blood. Biochem J 1962, 82(1):90-96.